Pathway figure: Pyrimidine biosynthesis in the pyrimidine metabolism pathway
Paper: A Novel Graph Neural Network Methodology to Investigate Dihydroorotate Dehydrogenase Inhibitors in Small Cell Lung Cancer. Hong-Yi Zhi, et al. Biomolecules. 2021 Mar;11(3):477. PMC8005042, F7
Automatic matches of the figure's words to Homo sapiens gene names (unchecked): DHODH, UMPS, CAD

Caption: The pyrimidine biosynthesis in the pyrimidine metabolism pathway.
